cav-2, Protein CAV-2 (Caenorhabditis elegans)

Lipid-related gene in the LIPID MAPS Proteome Database (LMP008289). Gene ID 179838. UniProt Q18879.

Synonyms: CELE_C56A3.7
Alternate names: Protein CAV-2
Disruption Phenotype: Defective in the apical uptake of lipid and protein trafficking. Reduced brood size thought to be due to attenuated nutrient supply. {ECO:0000269 PubMed:19158391}.
Function: May act as a scaffolding protein within caveolar membranes. Interacts directly with G-protein alpha subunits and can regulate their activity. Thought to have a role in the uptake of lipids and proteins in the intestinal cells; operates in the apical uptake of lipid markers and trafficking of yolk proteins. Affects fecundity and egg laying. {ECO:0000269 PubMed:19158391, ECO:0000269 PubMed:19907693}.
Similarity: Belongs to the caveolin family. {ECO:0000305}.
Subcellular Location: Golgi apparatus membrane {ECO:0000250}; Peripheral membrane protein {ECO:0000250}. Cell membrane {ECO:0000250}; Peripheral membrane protein {ECO:0000250}. Membrane, caveola {ECO:0000250}; Peripheral membrane protein {ECO:0000250}. Apical cell membrane {ECO:0000269 PubMed:19158391}. Note=Potential hairpin-like structure in the membrane. Membrane protein of caveolae (By similarity). {ECO:0000250}.
Subunit: Homooligomer. {ECO:0000250}.
Tissue Specificity: Expressed in intracellular bodies in intestinal cells. {ECO:0000269 PubMed:19158391}.
KEGG pathways: Endocytosis
GO function: lipid transporter activity (IMP); signal transducer activity (TAS)
GO process: cell surface receptor signaling pathway (TAS); lipid transport (IMP); parturition (IMP); regulation of oviposition (IGI)
GO component: apical plasma membrane (IDA); caveola (TAS); Golgi apparatus (IEA)
Domains: Caveolin